OptFlux repository model AraGEM: Purine metabolism (histidine)
Organism: Arabidopsis thaliana
1 reaction and 1 gene.

- IMP + H2O_c <-> 1-(5'-Phosphoribosyl)-5-formamido-4-imidazolecarboxamide in the cytosol. IMP 1,2-hydrolase (decyclizing) (EC 3.5.4.10), encoded by AT2G35040.